Diethylnitrosamine (part 2 of 18)
Rattus norvegicus, Comparative Toxicogenomics Database, MeSH D004052

- [Diethylnitrosamine co-treated with Phenobarbital] results in increased expression of AHR protein (PMID 20935162)
- [indole-3-carbinol co-treated with Diethylnitrosamine] results in increased expression of AHR mRNA (PMID 22129741)
- [Omeprazole co-treated with Diethylnitrosamine] results in increased expression of AHR mRNA (PMID 22687989)
- [Diethylnitrosamine co-treated with beta-Naphthoflavone] results in increased expression of AHRR mRNA (PMID 18164116)
- [Diethylnitrosamine co-treated with Thioacetamide] results in decreased expression of AK4 mRNA (PMID 28943392)
- [Diethylnitrosamine co-treated with caffeic acid phenethyl ester] results in decreased expression of AKAP9 mRNA (PMID 20360939)
- [Diethylnitrosamine co-treated with Clofibric Acid] affects the expression of AKR1A1 mRNA (PMID 17602206)
- [Diethylnitrosamine co-treated with 2-Acetylaminofluorene] results in increased expression of AKR1B10 mRNA (PMID 14656948)
- [Diethylnitrosamine co-treated with Thioacetamide] results in increased expression of AKR1B7 mRNA (PMID 28943392)
- [Diethylnitrosamine co-treated with beta-Naphthoflavone] results in increased expression of AKR1B8 mRNA (PMID 18164116)
- [Diethylnitrosamine co-treated with Thioacetamide] results in increased expression of AKR1B8 mRNA (PMID 28943392)
- [indole-3-carbinol co-treated with Diethylnitrosamine] results in increased expression of AKR1B8 mRNA (PMID 22129741)
- [Diethylnitrosamine co-treated with Thioacetamide] results in increased expression of AKR1B8-PS1 mRNA (PMID 28943392)
- [2-Acetylaminofluorene co-treated with Diethylnitrosamine] results in increased expression of AKR1C12 mRNA (PMID 16158176)
- [Diethylnitrosamine co-treated with 2-Acetylaminofluorene] results in increased expression of AKR1C12 mRNA (PMID 14656948)
- [Diethylnitrosamine co-treated with Thioacetamide] results in increased expression of AKR1C12 mRNA (PMID 28943392)
- [Diethylnitrosamine co-treated with beta-Naphthoflavone] results in decreased expression of AKR1C18 mRNA (PMID 18164116)
- [Diethylnitrosamine co-treated with Thioacetamide] results in decreased expression of AKR1C3L1 mRNA (PMID 28943392)
- [Diethylnitrosamine co-treated with Thioacetamide] results in decreased expression of AKR1C6 mRNA (PMID 28943392)
- [Diethylnitrosamine co-treated with Thioacetamide] results in increased expression of AKR1CL mRNA (PMID 28943392)
- [Diethylnitrosamine co-treated with beta-Naphthoflavone] results in increased expression of AKR1E1 mRNA (PMID 18164116)
- [Diethylnitrosamine co-treated with beta-Naphthoflavone] results in increased expression of AKR7A3 mRNA (PMID 18164116)
- [Diethylnitrosamine co-treated with oxfendazole co-treated with isoquercitrin] results in increased expression of AKR7A3 mRNA (PMID 20033131)
- [Diethylnitrosamine co-treated with oxfendazole] results in increased expression of AKR7A3 mRNA (PMID 20033131)
- [Diethylnitrosamine co-treated with Thioacetamide] results in increased expression of AKR7A3 mRNA (PMID 28943392)
- [ethofenprox co-treated with Diethylnitrosamine] results in increased expression of AKR7A3 mRNA (PMID 22467020)
- [indole-3-carbinol co-treated with Diethylnitrosamine] results in increased expression of AKR7A3 mRNA (PMID 22129741)
- Melatonin inhibits the reaction [[Diethylnitrosamine co-treated with oxfendazole] results in increased expression of AKR7A3 mRNA] (PMID 20033131)
- [Omeprazole co-treated with Diethylnitrosamine] results in increased expression of AKR7A3 mRNA (PMID 22687989)
- [oxfendazole co-treated with Diethylnitrosamine] results in increased expression of AKR7A3 mRNA (PMID 18754104)
- Chloroquine inhibits the reaction [[Diethylnitrosamine co-treated with N-nitrosomorpholine] results in increased expression of and results in increased phosphorylation of AKT1 protein] (PMID 24990399)
- [Diethylnitrosamine co-treated with N-nitrosomorpholine] results in increased expression of and results in increased phosphorylation of AKT1 protein (PMID 24990399)
- Hesperidin inhibits the reaction [Diethylnitrosamine results in increased phosphorylation of AKT1 protein] (PMID 30779474)
- neferine inhibits the reaction [Diethylnitrosamine results in increased expression of AKT1 mRNA] (PMID 30423403)
- [Sorafenib co-treated with Methionine] inhibits the reaction [Diethylnitrosamine results in increased phosphorylation of AKT1 protein] (PMID 38367245)
- [Diethylnitrosamine co-treated with beta-Naphthoflavone] results in increased expression of ALAS2 mRNA (PMID 18164116)
- [Phenobarbital co-treated with Diethylnitrosamine] results in decreased expression of ALB protein (PMID 35113675)
- piperlongumine inhibits the reaction [[Phenobarbital co-treated with Diethylnitrosamine] results in decreased expression of ALB protein] (PMID 35113675)
- Plant Extracts inhibits the reaction [Diethylnitrosamine results in increased expression of ALB protein] (PMID 28804948)
- [Diethylnitrosamine co-treated with Clofibric Acid] affects the expression of ALDH18A1 mRNA (PMID 17602206)
- [Diethylnitrosamine co-treated with beta-Naphthoflavone] results in increased expression of ALDH1A1 mRNA (PMID 21295105)
- [Diethylnitrosamine co-treated with Thioacetamide] results in increased expression of ALDH1A1 mRNA (PMID 23830814, 28943392)
- [indole-3-carbinol co-treated with Diethylnitrosamine] results in increased expression of ALDH1A1 mRNA (PMID 22129741)
- [Mastic Resin co-treated with Diethylnitrosamine] results in increased expression of ALDH1A1 mRNA (PMID 18977376)
- [Omeprazole co-treated with Diethylnitrosamine] results in increased expression of ALDH1A1 mRNA (PMID 22687989)
- [Diethylnitrosamine co-treated with caffeic acid phenethyl ester] results in decreased expression of ALDH1A2 mRNA (PMID 20360939)
- [Mastic Resin co-treated with Diethylnitrosamine] results in decreased expression of ALDH1A3 mRNA (PMID 18977376)
- [indole-3-carbinol co-treated with Diethylnitrosamine] results in increased expression of ALDH1A7 mRNA (PMID 22129741)
- [Diethylnitrosamine co-treated with beta-Naphthoflavone] results in increased expression of ALDH3A1 mRNA (PMID 18164116)
- [Diethylnitrosamine co-treated with Thioacetamide] results in increased expression of ALDH3A1 mRNA (PMID 28943392)
- [indole-3-carbinol co-treated with Diethylnitrosamine] results in increased expression of ALDH3A1 mRNA (PMID 22129741)
- [Diethylnitrosamine co-treated with beta-Naphthoflavone] results in increased expression of ALDH3B1 mRNA (PMID 18164116)
- [Diethylnitrosamine co-treated with Clofibric Acid] affects the expression of ALDOA mRNA (PMID 17602206)
- [Diethylnitrosamine co-treated with Thioacetamide] results in increased expression of ALDOA mRNA (PMID 28943392)
- [2-Acetylaminofluorene co-treated with Diethylnitrosamine] results in increased activity of ALPL protein (PMID 15548946)
- Allyl Compounds inhibits the reaction [[Diethylnitrosamine co-treated with 2-Acetylaminofluorene] results in decreased activity of ALPL protein] (PMID 15554553)
- [Diethylnitrosamine co-treated with 2-Acetylaminofluorene] results in decreased activity of ALPL protein (PMID 15554553)
- [Diethylnitrosamine co-treated with beta-Naphthoflavone] results in increased expression of ALPL mRNA (PMID 18164116)
- [Diethylnitrosamine co-treated with Clofibric Acid] affects the expression of ALPL mRNA (PMID 17602206)
- Sulfides inhibits the reaction [[Diethylnitrosamine co-treated with 2-Acetylaminofluorene] results in decreased activity of ALPL protein] (PMID 15554553)
- Tocotrienols affects the reaction [[2-Acetylaminofluorene co-treated with Diethylnitrosamine] results in increased activity of ALPL protein] (PMID 15548946)
- Plant Extracts inhibits the reaction [Diethylnitrosamine results in increased activity of ALPP protein] (PMID 15563447)
- [Diethylnitrosamine co-treated with Thioacetamide] results in decreased expression of AMACR mRNA (PMID 28943392)
- [Diethylnitrosamine co-treated with beta-Naphthoflavone] results in increased expression of AMPD3 mRNA (PMID 18164116)
- [Diethylnitrosamine co-treated with Clofibric Acid] affects the expression of AMY1 mRNA (PMID 17602206)
- [Diethylnitrosamine co-treated with Thioacetamide] results in decreased expression of AMY1 mRNA (PMID 28943392)
- [Diethylnitrosamine co-treated with Clofibric Acid] affects the expression of ANG mRNA (PMID 17602206)
- Plant Extracts inhibits the reaction [Diethylnitrosamine results in increased expression of ANGPT1 mRNA] (PMID 17034775)
- Plant Extracts inhibits the reaction [Diethylnitrosamine results in increased expression of ANGPT2 mRNA] (PMID 17034775)
- [Diethylnitrosamine co-treated with Clofibric Acid] affects the expression of ANGPTL4 mRNA (PMID 17602206)
- [indole-3-carbinol co-treated with Diethylnitrosamine co-treated with Acetylcysteine] results in decreased expression of ANGPTL4 mRNA (PMID 22129741)
- caffeic acid phenethyl ester inhibits the reaction [Diethylnitrosamine results in increased expression of ANKRD17 mRNA] (PMID 20360939)
- [indole-3-carbinol co-treated with Diethylnitrosamine co-treated with Acetylcysteine] results in decreased expression of ANKRD29 mRNA (PMID 22129741)
- [Diethylnitrosamine co-treated with beta-Naphthoflavone] results in increased expression of ANP32A mRNA (PMID 18164116)
- [Diethylnitrosamine co-treated with Clofibric Acid] affects the expression of ANP32B mRNA (PMID 17602206)
- [Diethylnitrosamine co-treated with beta-Naphthoflavone] results in increased expression of ANXA1 mRNA (PMID 18164116)
- [Diethylnitrosamine co-treated with Phenobarbital] results in increased expression of ANXA1 protein (PMID 20935162)
- [Diethylnitrosamine co-treated with Thioacetamide] results in increased expression of ANXA1 mRNA (PMID 28943392)
- [Diethylnitrosamine co-treated with Thioacetamide] results in increased expression of ANXA2 mRNA (PMID 28943392)
- [Diethylnitrosamine co-treated with Thioacetamide] results in increased expression of ANXA3 mRNA (PMID 28943392)
- [Diethylnitrosamine co-treated with beta-Naphthoflavone] results in increased expression of ANXA5 mRNA (PMID 18164116)
- [Diethylnitrosamine co-treated with Phenobarbital] results in increased expression of ANXA5 protein (PMID 20935162)
- [Diethylnitrosamine co-treated with Thioacetamide] results in increased expression of ANXA5 mRNA (PMID 28943392)
- [Diethylnitrosamine co-treated with Thioacetamide] results in increased expression of ANXA7 mRNA (PMID 28943392)
- [Diethylnitrosamine co-treated with beta-Naphthoflavone] results in increased expression of ANXA8 mRNA (PMID 18164116)
- [2-Acetylaminofluorene co-treated with Diethylnitrosamine] results in increased expression of AOX1 mRNA (PMID 16158176)
- [Diethylnitrosamine co-treated with 2-Acetylaminofluorene] results in increased expression of AOX1 mRNA (PMID 14656948)
- [3,4,5,4'-tetramethoxystilbene co-treated with Diethylnitrosamine co-treated with Phenobarbital] affects the expression of APAF1 mRNA (PMID 27048571)
- [Diethylnitrosamine co-treated with beta-Naphthoflavone] results in decreased expression of APCS mRNA (PMID 18164116)
- [indole-3-carbinol co-treated with Diethylnitrosamine] results in increased expression of APEG3 mRNA (PMID 22129741)
- [Diethylnitrosamine co-treated with Clofibric Acid] affects the expression of APEX1 mRNA (PMID 17602206)
- [Fenofibrate co-treated with Diethylnitrosamine] results in increased expression of APEX1 mRNA (PMID 18253720, 18775883)
- [Diethylnitrosamine co-treated with Clofibric Acid] affects the expression of APH1B mRNA (PMID 17602206)
- [indole-3-carbinol co-treated with Diethylnitrosamine co-treated with Acetylcysteine] results in decreased expression of APH1B mRNA (PMID 22129741)
- [Diethylnitrosamine co-treated with beta-Naphthoflavone] results in increased expression of APLN mRNA (PMID 18164116)
- [Phenobarbital co-treated with Diethylnitrosamine] results in increased expression of APOA1 protein (PMID 20935162)
- [Diethylnitrosamine co-treated with Thioacetamide] results in decreased expression of APOA2 mRNA (PMID 28943392)
- [Diethylnitrosamine co-treated with beta-Naphthoflavone] results in decreased expression of APOA4 mRNA (PMID 18164116)
- [Diethylnitrosamine co-treated with Thioacetamide] results in decreased expression of APOA4 mRNA (PMID 28943392)
- [Diethylnitrosamine co-treated with Thioacetamide] results in decreased expression of APOC2 mRNA (PMID 28943392)
- [Phenobarbital co-treated with Diethylnitrosamine] results in increased expression of APOE protein (PMID 20935162)
- [Diethylnitrosamine co-treated with Thioacetamide] results in decreased expression of APOF mRNA (PMID 28943392)
- [Diethylnitrosamine co-treated with Clofibric Acid] affects the expression of APOL3 mRNA (PMID 17602206)
- [Diethylnitrosamine co-treated with beta-Naphthoflavone] results in decreased expression of APOM mRNA (PMID 18164116)
- [Diethylnitrosamine co-treated with Thioacetamide] results in decreased expression of APOM mRNA (PMID 28943392)
- [Diethylnitrosamine co-treated with Thioacetamide] results in decreased expression of APON mRNA (PMID 28943392)
- [Diethylnitrosamine co-treated with Clofibric Acid] affects the expression of APP mRNA (PMID 17602206)
- [Diethylnitrosamine co-treated with Clofibric Acid] affects the expression of APRT mRNA (PMID 17602206)
- [Diethylnitrosamine co-treated with beta-Naphthoflavone] results in increased expression of ARHGEF2 mRNA (PMID 18164116)
- [indole-3-carbinol co-treated with Diethylnitrosamine co-treated with Acetylcysteine] results in decreased expression of ARL13A mRNA (PMID 22129741)
- [Diethylnitrosamine co-treated with beta-Naphthoflavone] results in decreased expression of ARL3 mRNA (PMID 18164116)
- [indole-3-carbinol co-treated with Diethylnitrosamine] results in increased expression of ARMCX1 mRNA (PMID 22129741)
- [Diethylnitrosamine co-treated with caffeic acid phenethyl ester] results in decreased expression of ARRB1 mRNA (PMID 20360939)
- chrysin inhibits the reaction [Diethylnitrosamine results in increased expression of ARRB2 mRNA] (PMID 21167192)
- chrysin inhibits the reaction [Diethylnitrosamine results in increased expression of ARRB2 protein] (PMID 21167192)
- Plant Oils inhibits the reaction [Diethylnitrosamine results in increased expression of ARRB2 protein] (PMID 22393308)
- [Diethylnitrosamine co-treated with beta-Naphthoflavone] results in increased expression of ARRDC2 mRNA (PMID 18164116)
- [indole-3-carbinol co-treated with Diethylnitrosamine co-treated with Acetylcysteine] results in decreased expression of ARRDC3 mRNA (PMID 22129741)
- [indole-3-carbinol co-treated with Diethylnitrosamine] results in increased expression of ASB10 mRNA (PMID 22129741)
- [indole-3-carbinol co-treated with Diethylnitrosamine] results in increased expression of ASB5 mRNA (PMID 22129741)
- [indole-3-carbinol co-treated with Diethylnitrosamine co-treated with Acetylcysteine] results in decreased expression of ASNS mRNA (PMID 22129741)
- [Diethylnitrosamine co-treated with Thioacetamide] results in decreased expression of ASPG mRNA (PMID 28943392)
- [Diethylnitrosamine co-treated with Clofibric Acid] affects the expression of ASRGL1 mRNA (PMID 17602206)
- [Diethylnitrosamine co-treated with Thioacetamide] results in decreased expression of ASS1 mRNA (PMID 28943392)
- [Phenobarbital co-treated with Diethylnitrosamine] results in decreased expression of ASS1 protein (PMID 20935162)
- [indole-3-carbinol co-treated with Diethylnitrosamine co-treated with Acetylcysteine] results in decreased expression of ASTL mRNA (PMID 22129741)
- [Diethylnitrosamine co-treated with Thioacetamide] results in increased expression of ATAD1 mRNA (PMID 28943392)
- [Diethylnitrosamine co-treated with Clofibric Acid] affects the expression of ATF4 mRNA (PMID 17602206)
- [Diethylnitrosamine co-treated with Clofibric Acid] affects the expression of ATF5 mRNA (PMID 17602206)
- [Diethylnitrosamine co-treated with Clofibric Acid] affects the expression of ATIC mRNA (PMID 17602206)
- [Diethylnitrosamine co-treated with Clofibric Acid] affects the expression of ATL2 mRNA (PMID 17602206)
- ATM protein affects the reaction [Diethylnitrosamine results in increased expression of TP53 protein] (PMID 11751435)
- caffeic acid phenethyl ester inhibits the reaction [Diethylnitrosamine results in increased expression of ATOX1 mRNA] (PMID 20360939)
- [Diethylnitrosamine co-treated with Clofibric Acid] affects the expression of ATP13A1 mRNA (PMID 17602206)
- [Diethylnitrosamine co-treated with Clofibric Acid] affects the expression of ATP1A1 mRNA (PMID 17602206)
- [Diethylnitrosamine co-treated with Clofibric Acid] affects the expression of ATP1B1 mRNA (PMID 17602206)
- [Diethylnitrosamine co-treated with beta-Naphthoflavone] results in decreased expression of ATP2B2 mRNA (PMID 18164116)
- [Diethylnitrosamine co-treated with Clofibric Acid] affects the expression of ATP2C1 mRNA (PMID 17602206)
- [Diethylnitrosamine co-treated with beta-Naphthoflavone] results in decreased expression of ATP5F1B protein (PMID 28903497)
- [Diethylnitrosamine co-treated with Methapyrilene] results in decreased expression of ATP5F1B protein (PMID 28903497)
- [Diethylnitrosamine co-treated with Thioacetamide] results in decreased expression of ATP5F1B protein (PMID 28903497)
- [Diethylnitrosamine co-treated with Phenobarbital] results in increased expression of ATP5IF1 mRNA (PMID 25374375)
- [Diethylnitrosamine co-treated with Phenobarbital] results in increased methylation of ATP5IF1 promoter (PMID 25374375)
- [Diethylnitrosamine co-treated with Thioacetamide] results in increased expression of ATP5IF1 mRNA (PMID 28943392)
- [Diethylnitrosamine co-treated with Clofibric Acid] affects the expression of ATP5PO mRNA (PMID 17602206)
- [indole-3-carbinol co-treated with Diethylnitrosamine co-treated with Acetylcysteine] results in decreased expression of ATP6V0D2 mRNA (PMID 22129741)
- [Diethylnitrosamine co-treated with Clofibric Acid] affects the expression of ATP6V1C2 mRNA (PMID 17602206)
- [Diethylnitrosamine co-treated with Clofibric Acid] affects the expression of ATP6V1D mRNA (PMID 17602206)
- ATP7B protein affects the susceptibility to Diethylnitrosamine (PMID 11509115)
- [indole-3-carbinol co-treated with Diethylnitrosamine] results in increased expression of ATP8B2 mRNA (PMID 22129741)
- [indole-3-carbinol co-treated with Diethylnitrosamine] results in increased expression of ATRNL1 mRNA (PMID 22129741)
- [Diethylnitrosamine co-treated with beta-Naphthoflavone] results in increased expression of ATXN10 mRNA (PMID 18164116)
- [Diethylnitrosamine co-treated with Clofibric Acid] affects the expression of ATXN10 mRNA (PMID 17602206)
- [indole-3-carbinol co-treated with Diethylnitrosamine] results in increased expression of AURKB mRNA (PMID 22129741)
- [Diethylnitrosamine co-treated with beta-Naphthoflavone] results in decreased expression of AVIL mRNA (PMID 18164116)
- [Diethylnitrosamine co-treated with Thioacetamide] results in decreased expression of AVPR1A mRNA (PMID 28943392)
- [Diethylnitrosamine co-treated with caffeic acid phenethyl ester] results in decreased expression of AXL mRNA (PMID 20360939)
- [Diethylnitrosamine co-treated with Phenobarbital] results in decreased expression of AZGP1 mRNA (PMID 25374375)
- [Diethylnitrosamine co-treated with Phenobarbital] results in increased methylation of AZGP1 promoter (PMID 25374375)
- [Diethylnitrosamine co-treated with Thioacetamide] results in decreased expression of AZGP1 mRNA (PMID 28943392)
- [Diethylnitrosamine co-treated with beta-Naphthoflavone] results in increased expression of B3GALNT1 mRNA (PMID 18164116)
- [indole-3-carbinol co-treated with Diethylnitrosamine co-treated with Acetylcysteine] results in decreased expression of B3GALT5 mRNA (PMID 22129741)
- [indole-3-carbinol co-treated with Diethylnitrosamine co-treated with Acetylcysteine] results in decreased expression of B3GNT9 mRNA (PMID 22129741)
- [indole-3-carbinol co-treated with Diethylnitrosamine] results in increased expression of B3GNT9 mRNA (PMID 22129741)
- [Diethylnitrosamine co-treated with Thioacetamide] results in decreased expression of BAAT mRNA (PMID 28943392)
- [3,4,5,4'-tetramethoxystilbene co-treated with Diethylnitrosamine co-treated with Phenobarbital] affects the expression of BAD mRNA (PMID 27048571)
- Fluorouracil inhibits the reaction [Diethylnitrosamine results in decreased expression of BAD mRNA] (PMID 31129132)
- zolmitriptan inhibits the reaction [Diethylnitrosamine results in decreased expression of BAD mRNA] (PMID 31129132)
- zolmitriptan inhibits the reaction [Diethylnitrosamine results in decreased expression of BAD protein] (PMID 31129132)
- 3,4,5,4'-tetramethoxystilbene inhibits the reaction [[Diethylnitrosamine co-treated with Phenobarbital] results in decreased expression of BAK1 mRNA] (PMID 27048571)
- [Diethylnitrosamine co-treated with Phenobarbital] results in decreased expression of BAK1 mRNA (PMID 27048571)
- [Diethylnitrosamine co-treated with Clofibric Acid] affects the expression of BANF1 mRNA (PMID 17602206)
- [indole-3-carbinol co-treated with Diethylnitrosamine co-treated with Acetylcysteine] results in decreased expression of BARX2 mRNA (PMID 22129741)
- [Diethylnitrosamine co-treated with beta-Naphthoflavone] results in increased expression of BASP1 mRNA (PMID 18164116)
- [2-aminofluorene co-treated with Diethylnitrosamine] results in increased expression of BAX protein (PMID 20452335)
- [5,7-dimethoxyflavone co-treated with Diethylnitrosamine] results in increased expression of BAX protein (PMID 21554863)
- chrysin promotes the reaction [Diethylnitrosamine results in increased expression of BAX protein] (PMID 21167192)
- [Diethylnitrosamine co-treated with 2-Acetylaminofluorene] affects the expression of BAX protein (PMID 11915028)
- [Diethylnitrosamine co-treated with Cyclohexanols] results in decreased expression of BAX protein (PMID 17393424)
- [Diethylnitrosamine co-treated with Thioacetamide co-treated with Thioctic Acid] results in increased expression of BAX mRNA (PMID 23830814)
- [Diethylnitrosamine co-treated with Thioacetamide] results in increased expression of BAX mRNA (PMID 23830814)
- Fluorouracil inhibits the reaction [Diethylnitrosamine results in decreased expression of BAX mRNA] (PMID 31129132)
- IFNA2 protein affects the reaction [[Diethylnitrosamine co-treated with 2-Acetylaminofluorene] affects the expression of BAX protein] (PMID 11915028)
- morin inhibits the reaction [Diethylnitrosamine results in decreased expression of BAX protein] (PMID 19931519)
- neferine inhibits the reaction [Diethylnitrosamine results in decreased expression of BAX mRNA] (PMID 30423403)
- neferine inhibits the reaction [Diethylnitrosamine results in decreased expression of BAX protein] (PMID 30423403)
- Plant Oils inhibits the reaction [Diethylnitrosamine results in decreased expression of BAX mRNA] (PMID 22393308)
- Plant Oils inhibits the reaction [Diethylnitrosamine results in decreased expression of BAX protein] (PMID 22393308)
- Resveratrol promotes the reaction [Diethylnitrosamine results in increased expression of BAX protein] (PMID 19073162)
- thymoquinone inhibits the reaction [Diethylnitrosamine results in decreased expression of BAX mRNA] (PMID 35437842)
- zerumbone promotes the reaction [[2-aminofluorene co-treated with Diethylnitrosamine] results in increased expression of BAX protein] (PMID 20452335)
- zolmitriptan inhibits the reaction [Diethylnitrosamine results in decreased expression of BAX mRNA] (PMID 31129132)
- zolmitriptan inhibits the reaction [Diethylnitrosamine results in decreased expression of BAX protein] (PMID 31129132)
- [indole-3-carbinol co-treated with Diethylnitrosamine] results in increased expression of BBS7 mRNA (PMID 22129741)
- [indole-3-carbinol co-treated with Diethylnitrosamine co-treated with Acetylcysteine] results in decreased expression of BCAS1 mRNA (PMID 22129741)
- [Diethylnitrosamine co-treated with Clofibric Acid] affects the expression of BCAT2 mRNA (PMID 17602206)
- [Diethylnitrosamine co-treated with Clofibric Acid] affects the expression of BCKDK mRNA (PMID 17602206)
- [2-aminofluorene co-treated with Diethylnitrosamine] results in increased expression of BCL2 protein (PMID 20452335)
- [Diethylnitrosamine co-treated with 2-Acetylaminofluorene] affects the expression of BCL2 protein (PMID 11915028)
- [Diethylnitrosamine co-treated with beta-Naphthoflavone] results in increased expression of BCL2 mRNA (PMID 21295105)
- [Diethylnitrosamine co-treated with Carbon Tetrachloride] results in increased expression of BCL2 mRNA (PMID 29923357)
- [Diethylnitrosamine co-treated with Thioacetamide] results in increased expression of BCL2 mRNA (PMID 23830814)
- Fluorouracil inhibits the reaction [Diethylnitrosamine results in increased expression of BCL2 mRNA] (PMID 31129132)
- Fluorouracil inhibits the reaction [Diethylnitrosamine results in increased expression of BCL2 protein] (PMID 31129132)
- fumagillin inhibits the reaction [Diethylnitrosamine results in increased expression of BCL2 mRNA] (PMID 15682466)
- IFNA2 protein affects the reaction [[Diethylnitrosamine co-treated with 2-Acetylaminofluorene] affects the expression of BCL2 protein] (PMID 11915028)
- morin inhibits the reaction [Diethylnitrosamine results in increased expression of BCL2 protein] (PMID 19931519)
- neferine inhibits the reaction [Diethylnitrosamine results in increased expression of BCL2 mRNA] (PMID 30423403)
- neferine inhibits the reaction [Diethylnitrosamine results in increased expression of BCL2 protein] (PMID 30423403)
- Plant Extracts inhibits the reaction [[Diethylnitrosamine co-treated with Carbon Tetrachloride] results in increased expression of BCL2 mRNA] (PMID 29923357)
- Plant Oils inhibits the reaction [Diethylnitrosamine results in increased expression of BCL2 mRNA] (PMID 22393308)
- Plant Oils inhibits the reaction [Diethylnitrosamine results in increased expression of BCL2 protein] (PMID 22393308)
- Resveratrol inhibits the reaction [Diethylnitrosamine results in increased expression of BCL2 protein] (PMID 19073162)
- Silymarin inhibits the reaction [[Diethylnitrosamine co-treated with Carbon Tetrachloride] results in increased expression of BCL2 mRNA] (PMID 29923357)
- Thioctic Acid inhibits the reaction [[Diethylnitrosamine co-treated with Thioacetamide] results in increased expression of BCL2 mRNA] (PMID 23830814)
- thymoquinone inhibits the reaction [[Diethylnitrosamine co-treated with Carbon Tetrachloride] results in increased expression of BCL2 mRNA] (PMID 29923357)
- thymoquinone inhibits the reaction [Diethylnitrosamine results in increased expression of BCL2 mRNA] (PMID 35437842)
- zerumbone inhibits the reaction [[2-aminofluorene co-treated with Diethylnitrosamine] results in increased expression of BCL2 protein] (PMID 20452335)
- zolmitriptan inhibits the reaction [Diethylnitrosamine results in increased expression of BCL2 mRNA] (PMID 31129132)
- zolmitriptan inhibits the reaction [Diethylnitrosamine results in increased expression of BCL2 protein] (PMID 31129132)
- 5,7-dimethoxyflavone inhibits the reaction [Diethylnitrosamine results in increased expression of BCL2L1 protein] (PMID 21554863)
- chrysin inhibits the reaction [Diethylnitrosamine results in increased expression of BCL2L1 mRNA] (PMID 21167192)
- chrysin inhibits the reaction [Diethylnitrosamine results in increased expression of BCL2L1 protein] (PMID 21167192)
- [Diethylnitrosamine co-treated with 2-Acetylaminofluorene] affects the expression of BCL2L1 protein (PMID 11915028)
- [Diethylnitrosamine co-treated with Colchicine] results in decreased expression of BCL2L1 protein (PMID 11749691)
- [Diethylnitrosamine co-treated with Phenobarbital] results in decreased expression of BCL2L1 protein (PMID 11749691)
- [Diethylnitrosamine co-treated with Thioacetamide co-treated with Thioctic Acid] results in decreased expression of BCL2L1 mRNA (PMID 23830814)
- Fluorouracil inhibits the reaction [Diethylnitrosamine results in increased expression of BCL2L1 mRNA] (PMID 31129132)
- Fluorouracil inhibits the reaction [Diethylnitrosamine results in increased expression of BCL2L1 protein] (PMID 31129132)
- IFNA2 protein affects the reaction [[Diethylnitrosamine co-treated with 2-Acetylaminofluorene] affects the expression of BCL2L1 protein] (PMID 11915028)
- Plant Oils inhibits the reaction [Diethylnitrosamine results in increased expression of BCL2L1 mRNA] (PMID 22393308)
- Plant Oils inhibits the reaction [Diethylnitrosamine results in increased expression of BCL2L1 protein] (PMID 22393308)
- zolmitriptan inhibits the reaction [Diethylnitrosamine results in increased expression of BCL2L1 mRNA] (PMID 31129132)
- zolmitriptan inhibits the reaction [Diethylnitrosamine results in increased expression of BCL2L1 protein] (PMID 31129132)
- [indole-3-carbinol co-treated with Diethylnitrosamine co-treated with Acetylcysteine] results in decreased expression of BCL6 mRNA (PMID 22129741)
- [Fenofibrate co-treated with Diethylnitrosamine] results in increased expression of BCR mRNA (PMID 18253720)
- [Diethylnitrosamine co-treated with Clofibric Acid] affects the expression of BCS1L mRNA (PMID 17602206)
